# Cerebrocostomandibular syndrome
KEGG disease H01843
Category: Congenital malformation

Cerebrocostomandibular syndrome (CCMS) is a rare autosomal dominant multiple malformation disorder characterized by posterior rib gaps and Pierre Robin sequence (micrognathia, glossoptosis, and cleft palate). Affected patients often have respiratory difficulties, associated with upper airway obstruction, reduced thoracic capacity, and scoliosis. Key radiological findings are of a narrow thorax, multiple posterior rib gaps, and abnormal costo-transverse articulation. Mortality is 35%-50% in the first year of life and death is due to respiratory failure. However, general development progresses well once the initial respiratory problems are survived. Specific mutations in SNRPB, which encodes components of the major spliceosome, have been found to cause CCMS.

[Genes]
- SNRPB (small nuclear ribonucleoprotein polypeptides B and B1)

[Pathways]
- Spliceosome (hsa03040)

[Networks]
- Spliceosome (nt06547)

[Classification]
- Human diseases in ICD-11 classification > 20 Developmental anomalies > Multiple developmental anomalies or syndromes > LD24  Syndromes with skeletal anomalies as a major feature
- Pathway-based classification of diseases > Replication, repair and transcription > nt06547  Spliceosome

[Cross-references]
- ICD-11: LD24.H
- MeSH: C562538
- OMIM: 117650

[References]
- Smith DW et al. Rib-gap defect with micrognathia, malformed tracheal cartilages, and redundant skin: a new pattern of defective development. J Pediatr 69:799-803 (1966) PMID:5928011
- Tooley M et al. Cerebro-costo-mandibular syndrome: Clinical, radiological, and genetic findings. Am J Med Genet A 170A:1115-26 (2016) doi:10.1002/ajmg.a.37587
- Ramaswamy P et al. Severe micrognathia with rib dysplasia: cerebro-costo-mandibular syndrome. Arch Dis Child Fetal Neonatal Ed 101:F85 (2016) doi:10.1136/archdischild-2014-307855
- Lehalle D et al. A review of craniofacial disorders caused by spliceosomal defects. Clin Genet 88:405-15 (2015) doi:10.1111/cge.12596
- Lynch DC et al. Disrupted auto-regulation of the spliceosomal gene SNRPB causes cerebro-costo-mandibular syndrome. Nat Commun 5:4483 (2014) doi:10.1038/ncomms5483
